Action of S
Scutellaria baicalensis Georgi: A Promising Source of Bioactive Molecules for Kidney Disease Therapy. Xia Yang, et al. Biomolecules. 2026 Jan;16(1). PMC12838776, F3

Mechanism of action of S. baicalensis against RF. Baicalein, baicalin, and wogonin were found to modulate the progression of RF through synergistic effects across multiple pathways. Baicalein can inhibit fibroblast proliferation and ECM deposition via TGF-β/Smad, PI3K/Akt, and MAPK. Baicalin suppresses RF by regulating TGF-β-mediated Smad and Notch1, microRNA-124/TLR4/NF-κB and Galectin-3/Akt/GSK-3β/Snail signaling pathways. Wogonin and its glycoside derivatives exhibit a potent inhibitory effect on RF via the inhibition of the TGF-β-associated p38MAPK and Smad branches as well as the NF-κB axes

Candidate Homo sapiens genes, from OCR of the figure and alias matching: GRB2, SHE, SMAD4, SMAD2, SMAD3, SMAD7, TLR4, RELA, MTOR, GSK3B, TF, FOXC2, KDM5A, MYC, CCND3, CTNNB1
